Glycolysis in Mycoplasmopsis synoviae (strain 53) (Mycoplasma synoviae)

Class: Carbohydrate degradation

Sub-pathway: D-glyceraldehyde 3-phosphate and glycerone phosphate from D-glucose
Step 2 of 4: Glucose-6-phosphate isomerase, gene pgi (MS53_0483), UniProt Q4A5S9, EC 5.3.1.9
  alpha-D-glucose 6-phosphate = beta-D-fructose 6-phosphate [RHEA:11816]
  Location: Cytoplasm
  Function: Catalyzes the reversible isomerization of glucose-6-phosphate to fructose-6-phosphate.
  Evidence for the pathway: by sequence model

Sub-pathway: D-glyceraldehyde 3-phosphate from glycerone phosphate
Step 1 of 1: Triosephosphate isomerase, gene tpiA (MS53_0486), UniProt Q4A5S6, EC 5.3.1.1
  D-glyceraldehyde 3-phosphate = dihydroxyacetone phosphate [RHEA:18585]
  Location: Cytoplasm
  Function: Involved in the gluconeogenesis. Catalyzes stereospecifically the conversion of dihydroxyacetone phosphate (DHAP) to D-glyceraldehyde-3-phosphate (G3P).
  Evidence for the pathway: by sequence model

Sub-pathway: pyruvate from D-glyceraldehyde 3-phosphate
Step 3 of 5: 2,3-bisphosphoglycerate-independent phosphoglycerate mutase, gene gpmI (MS53_0656), UniProt Q4A5A8, EC 5.4.2.12
  (2R)-2-phosphoglycerate = (2R)-3-phosphoglycerate [RHEA:15901]
  Cofactors: Mn(2+)
  Evidence for the pathway: by sequence model
Step 4 of 5: Enolase, gene eno (MS53_0009), UniProt Q4A740, EC 4.2.1.11
  (2R)-2-phosphoglycerate = phosphoenolpyruvate + H2O [RHEA:10164]
  Cofactors: Mg(2+)
  Location: Cytoplasm. Secreted. Cell surface
  Evidence for the pathway: by sequence model
